Type: small molecule
Organism: Homo sapiens

Targets:
- [this small molecule] up-regulates the quantity of vitamin K epoxide (small molecule) as its precursor. PMID 31226734

Regulator: Reduced Vitamin K
Identifier: CHEBI:8784